BDF1 (SGD:S000004391)
GO-CAM causal activity model. Organism: Saccharomyces cerevisiae S288C.

Annotated activities:
- BDF1 has TFIID-class transcription factor complex binding [direct assay: PMID 10783167]
- BDF1 has TFIID-class transcription factor complex binding; input TAF7 [physical interaction: PMID 10783167]
- BDF1 has chromatin binding [direct assay: PMID 12620225]
- BDF1 has core promoter sequence-specific DNA binding [direct assay: PMID 17526728]
- BDF1 has histone H3 reader activity [direct assay: PMID 12620224]
- BDF1 has histone H4 reader activity [direct assay: PMID 20126658]
- BDF1 acts in chromatin remodeling [physical interaction: PMID 14690608]
- BDF1 acts in DNA repair [mutant phenotype: PMID 7791775]
- BDF1 acts in regulation of silent mating-type cassette heterochromatin formation [mutant phenotype: PMID 12620225]
- BDF1 acts in negative regulation of heterochromatin formation [genetic interaction: PMID 16239142]
- BDF1 acts in snRNA transcription [mutant phenotype: PMID 7816623]
Other statements:
- BDF1 (located in chromatin) [direct assay: PMID 7791775]
- BDF1 (part of Swr1 complex) [direct assay: PMID 19088068]